EC 5.4.99.58: methylornithine synthase (BRENDA)
Reaction: L-lysine = (3R)-3-methyl-D-ornithine
Class: Isomerases > Intramolecular transferases > Transferring other groups
Synonyms: methylornithine synthase, PylB
MetaCyc pathways: L-pyrrolysine biosynthesis

Gaston, M.A.; Zhang, L.; Green-Church, K.B.; Krzycki, J.A. The complete biosynthesis of the genetically encoded amino acid pyrrolysine from lysine (2011), Nature, 471, 647-650.
Organisms: Methanosarcina acetivorans
Substrates and products: L-lysine -> (3R)-3-methyl-D-ornithine
Cofactors: S-adenosyl-L-methionine
Function: metabolism (the pylB gene is required for tRNA-independent pyrrolysine synthesis)
Cloning: expressed in Escherichia coli BL21 Tuner(DE3) cells
Names used: PylB

Quitterer, F.; List, A.; Eisenreich, W.; Bacher, A.; Groll, M. Crystal structure of methylornithine synthase (PylB): Insights into the pyrrolysine biosynthesis (2012), Angew. Chem. Int. Ed. Engl., 51, 1339-1342.
Organisms: Methanosarcina barkeri, Methanosarcina barkeri Fusaro / DSM 804
Protein: pylB (Q46E78) [Methanosarcina barkeri, Methanosarcina barkeri Fusaro / DSM 804]
Substrates and products: L-lysine -> (3R)-3-methyl-D-ornithine [Methanosarcina barkeri, Methanosarcina barkeri Fusaro / DSM 804]
Cofactors: S-adenosyl-L-methionine [Methanosarcina barkeri]
Subunits: monomer (X-ray crytsallography) [Methanosarcina barkeri]
Cloning: expressed in Escherichia coli [Methanosarcina barkeri]
Names used: methylornithine synthase [Methanosarcina barkeri]; PylB [Methanosarcina barkeri]